Gly-Gln (cpd11580) in ModelSEED biochemistry

formula C7H13N3O4, charge 0, mass 203.0; SMILES NC(=O)CC[C@H](NC(=O)C[NH3+])C(=O)[O-]; InChIKey PNMUAGGSDZXTHX-BYPYZUCNSA-N

Synonyms: (2S)-5-amino-2-[(azaniumylacetyl)amino]-5-oxopentanoate; GQ zwitterion; Gly-L-Gln zwitterion; L-Glycylglutamine; glycyl-L-glutamine; glycyl-L-glutamine zwitterion; glycyl-glutamine; glycylglutamine zwitterion

MetaCyc CPD-13394; ChEBI 74392

Formed in:
- H2O [inside] + ATP [inside] + Gly-Gln [outside] => ADP [inside] + Phosphate [inside] + H+ [inside] + Gly-Gln [inside] (rxn05547, EC 3.6.3.23, 3.A.1.5.-)
- ATP + Glycine + L-Glutamine <=> ADP + Phosphate + H+ + Gly-Gln (rxn09925)
- H+ [outside] + Gly-Gln [outside] <=> H+ [inside] + Gly-Gln [inside] (rxn12555)
Consumed in:
- H2O + Gly-Gln <=> Glycine + L-Glutamine (rxn12646, EC 3.4.13.18)